Text mining of the figure suggests these Homo sapiens genes: CCR1, CBL, ICE1, HSF4, BAG6, DRG1, ARL2, RAB18

Caption: Comparison of HTRgene results to known biological pathways for cold and heat stress. The known cold and heat stress pathway are organized into signal transmission, TF cascade, and downstream gene level pathways. a Cold stress analysis. In the signal transmission level pathway, the cold stress signal sequentially activate stress response signaling proteins, such as CBL-CIPKs, CPKs, CLRK, MEKK1, MKK2, MPK3/4/6, CAMTA3, and ICE1 [, ]. In the TF cascade level pathway, CAMTA3 and ICE1 bind to MYB, CG1, and ICE1-box DNA cis-elements and initiate gene expression regulation of (DREB)/C-repeat binding factor (CBF) family including CBF1/DREB1B, CBF2/DREB1C, and CBF3/ DREB1A, respectively []. The HTRgene analysis result, CBFs that are known as “master switches” of the cold acclimation response [] bind to CRT/DRE elements [–] and regulate many downstream genes that confer chilling and freezing tolerance to plants. The HTRgene analysis result included CBF1, CBF2, and CBF3 in the second response phase clusters “p2,” and the 21 donwstream genes of CBFs in the later phase clusters “p4,” “p6,” “p7,” “p8,” “p9,” “p10,” “p11,” and “p12.” b Heat stress analysis. In the signal transmission level pathway, the heat stress sequentially activates stress response signaling proteins, such as CBL-CIPKs, CPKs, PP7, CDKA1, CBK3, and HSFA1s []. In the heat stress TF cascade level pathway, HSFA1s that are the major regulators [] of heat stress response initiate gene expression regulation of heat shock responsive TFs: HSFB1A, HSFB2A, HSFB2B, HSFA2, and HSFA7A, []. Then, transcriptional upregulation is accelerated in a feed-forward fashion that HSFBs, HSFA7A, and HSFA2 bind to HSE elements and up-regulate themselves again []. In the downstream level pathway, the heat shock factor TFs regulate the heat stress responsive downstream genes [–]. The HTRgene analysis assigned heat shock factors, HSFA2, HSFA7A, and HSFBs, to the second response phase “p2.” and the 52 downstream genes of the heat shock factors to the later response phases, “p2,” “p3,” “p4,” “p5,” “p6,” and “p7.”
Paper: HTRgene: a computational method to perform the integrated analysis of multiple heterogeneous time-series data: case analysis of cold and heat stress response signaling genes in Arabidopsis. Hongryul Ahn, et al. BMC Bioinformatics. 2019;20(Suppl 16):588. PMC6886170, F3
Pathway figure: Comparison of HTRgene results to known biological pathways for cold and heat stress
